# other_protein
Organism: Homo sapiens
Source: scConnect, type

Members (217):
1. ADIPOR1, ADIPOR2, AGER, AHR, AIM2, APCS, BAZ1A, BAZ1B, BAZ2A, BAZ2B, BCL2, BCL2L1, BCL2L2, BCL6, BIRC2, BIRC3, BIRC5, BIRC6, BIRC7, BIRC8, BPTF, BRDT, BRPF1, BRPF3, BRWD1, BRWD3, BSG, BTN3A1, BTNL3, BTNL8, CD14, CD19, CD1D, CD2, CD209, CD22, CD247, CD276, CD28, CD300A, CD33, CD36, CD37, CD38, CD3E, CD4, CD47, CD52, CD6, CD74
2. CD79B, CD80, CD86, CEACAM5, CECR2, CHI3L1, CLDN18, CLEC12A, CLEC4A, CLEC4C, CLEC4E, CLEC6A, CLEC7A, CRABP1, CRABP2, CREBBP, CRY1, CTLA4, EEF2, ENG, EP300, EPAS1, F5, F8, FABP1, FABP12, FABP2, FABP3, FABP4, FABP5, FABP6, FABP7, FABP9, FCAR, FCER1A, FCER1G, FCER2, FCGR3A, FCGRT, FCMR, FOXN1, GNAQ, GPC3, HAVCR2, HSP90AA1, HSP90AB1, HSP90B1, HSPA1A, HSPA1B, HSPA1L
3. HSPA2, HSPA6, HSPA8, ICOS, IFI16, IGHE, ILDR2, KEAP1, KIF11, KIR3DL2, KLRC1, L3MBTL3, LAG3, LAIR1, LANCL2, LILRA4, LILRB1, LINGO1, LRRC32, LY96, MALT1, MCAM, MCL1, MFN1, MNDA, MS4A1, MS4A2, MYBPC3, NAIP, NCAM1, NCR3, NECTIN4, NFE2L2, NFKBIZ, NOTCH1, NOTCH2, NOTCH3, NOTCH4, NRP1, NUCB1, PBRM1, PDCD1, PHIP, PMP2, PRF1, PVR, PVRIG, PYHIN1, RASGRP1, RBP1
4. RBP2, RBP3, RBP4, RBP5, RBP7, RGMA, RGS1, RGS10, RGS11, RGS12, RGS13, RGS14, RGS16, RGS17, RGS18, RGS19, RGS2, RGS20, RGS21, RGS3, RGS4, RGS5, RGS6, RGS7, RGS8, RGS9, RLBP1, RTN4, S100A11, SELP, SEMA4D, SERPINC1, SIGLEC8, SIGMAR1, SIRPA, SLAMF7, SMARCA2, SMARCA4, SOS1, SP100, SP110, SP140, SP140L, STAT3, STAT6, STING1, TACSTD2, TIGIT, TMEM97, TPBG
5. TRAP1, TRIM66, TSPO, TTR, TUBA1A, TUBA4A, TUBB, TUBB3, TUBB4B, TUBB8, UNC119, VSIR, WDR5, XIAP, XPO1, ZMYND11, ZMYND8